Organism: Homo sapiens

Regulation collected from pathway and interaction resources:
1. NRG1 (Pro-neuregulin-1, membrane-bound isoform) acts on [this complex] [CellChatDB, DLRP, Guide2Pharma, ICELLNET; PMID 10537356, 1350381, 7514177, 7721889, 8062828, 9565587, 10214951]
2. BTC (Probetacellulin) acts on [this complex] [CellChatDB, DLRP, Guide2Pharma, HPMR; PMID 10214951, 11254912, 9662041]
3. HBEGF (Proheparin-binding EGF-like growth factor) acts on [this complex] [CellChatDB, DLRP, Guide2Pharma, HPMR; PMID 12958167, 1840698, 9135143]
4. NRG2 (Pro-neuregulin-2, membrane-bound isoform) acts on [this complex] [CellChatDB, Guide2Pharma, HPMR, ICELLNET; PMID 9168114, 9168115, 10214951]
5. NRG3 (Pro-neuregulin-3, membrane-bound isoform) acts on [this complex] [CellChatDB, Guide2Pharma, HPMR, ICELLNET; PMID 9275162, 10214951]
6. EGF (Pro-epidermal growth factor) acts on [this complex] [ICELLNET; PMID 10214951]
7. EREG (Proepiregulin) acts on [this complex] [CellChatDB, DLRP, Guide2Pharma; PMID 9419975]
8. NRG4 (Pro-neuregulin-4, membrane-bound isoform) acts on [this complex] [CellChatDB, Guide2Pharma; PMID 10348342]

Intercellular roles and location: adhesion, cell adhesion, cell surface, cell surface ligand, extracellular, intracellular, plasma membrane, plasma membrane transmembrane, receptor, transmembrane

Target: ERBB2+ERBB4
Identifier: complex of P04626_Q15303